Target: SLC35G1
Organism: Homo sapiens
Identifier: Q2M3R5
Protein name: Solute carrier family 35 member G1

Regulation collected from pathway and interaction resources:
1. Transcription factors without a cited paper, each regulates transcription of SLC35G1: E2F1 [PAZAR, RegNetwork, TRED, DoRothEA confidence A]

Intercellular roles and location: intracellular, plasma membrane, receptor, transmembrane